Pathway: tetrahydrofolate interconversion
Organism: Staphylococcus aureus (strain Mu3 / ATCC 700698)

Class: One-carbon metabolism

Member: Formate--tetrahydrofolate ligase, gene fhs (SAHV_1718), UniProt A7X3G5, EC 6.3.4.3
  (6S)-5,6,7,8-tetrahydrofolate + formate + ATP = (6R)-10-formyltetrahydrofolate + ADP + phosphate [RHEA:20221]
  Evidence for the pathway: by sequence model
Member: Bifunctional protein FolD, gene folD (SAHV_1055), UniProt A7X0V3, EC 1.5.1.5, 3.5.4.9
  (6R)-5,10-methylene-5,6,7,8-tetrahydrofolate + NADP(+) = (6R)-5,10-methenyltetrahydrofolate + NADPH [RHEA:22812]
  (6R)-5,10-methenyltetrahydrofolate + H2O = (6R)-10-formyltetrahydrofolate + H(+) [RHEA:23700]
  Evidence for the pathway: by sequence model
Member: Serine hydroxymethyltransferase, gene glyA (SAHV_2097), UniProt A7X4V7, EC 2.1.2.1
  (6R)-5,10-methylene-5,6,7,8-tetrahydrofolate + glycine + H2O = (6S)-5,6,7,8-tetrahydrofolate + L-serine [RHEA:15481]
  Cofactors: pyridoxal 5'-phosphate
  Location: Cytoplasm
  Function: Catalyzes the reversible interconversion of serine and glycine with tetrahydrofolate (THF) serving as the one-carbon carrier. This reaction serves as the major source of one-carbon groups required for the biosynthesis of purines, thymidylate, methionine, and other important biomolecules. Also exhibits THF-independent aldolase activity toward beta-hydroxyamino acids, producing glycine and aldehydes, via a retro-aldol mechanism.
  Evidence for the pathway: by sequence model
